dihydrokawain
Mus musculus, Comparative Toxicogenomics Database, MeSH C510430

Dihydrokawain results in increased expression of mRNA:
- Cyp1a1 (PMID 21908763)
